Plant-Ceramides-III (cpd27881) in ModelSEED biochemistry

formula C19H38NO4R, charge 0; SMILES *C(=O)N[C@@H](CO)[C@H](O)[C@H](O)CCCCCCCCCCCCCC

MetaCyc Plant-Ceramides-III

Formed in:
- NADH-P-OR-NOP + Plant-Ceramides-I <=> H2O + NAD-P-OR-NOP + Plant-Ceramides-III (rxn24448)
Consumed in:
- Plant-Ceramides-III <=> 2 H+ + Plant-Ceramides-IV (rxn24450)